TFDP2: pathway-derived functional interactions
Reactome functional interaction network. Organism: Homo sapiens.

TFDP2 acts on [activation, inhibition] TRIM28.
TFDP2 acts on [activation, same complex, same reaction, shared input] E2F4, HDAC1, LIN37, LIN52, LIN54, LIN9, RBBP4, RBL2.
TFDP2 acts on [activation, same complex, same reaction] E2F5.
TFDP2 acts on [activation, same complex, shared input] E2F6, TOPBP1.
TFDP2 acts on and is inhibited (-) by [activation, inhibition, same complex, same reaction, shared input] RBL1.
TFDP2 acts on and is inhibited (-) by [activation, inhibition, same complex, shared input] RB1.
TFDP2 acts on and is inhibited (-) by [activation, inhibition] E2F7, HBP1, SIRT1.
TFDP2 inhibits (-) [activation, inhibition, same complex, same reaction, shared input] E2F1.
TFDP2 inhibits (-) [activation, inhibition, same reaction] TFDP1.
TFDP2 inhibits (-) [inhibition, same complex, same reaction, shared input] SP1.
TFDP2 inhibits (-) [inhibition] MAX, MYC.
TFDP2 inhibits (-) and is acted on by [activation, inhibition] MYBL2.
TFDP2 is acted on by [activation] ATM.
TFDP2 is functionally linked, without direction, to [activation, inhibition, same complex, shared input] CDK2, E2F2, E2F3.
TFDP2 is functionally linked, without direction, to [activation, inhibition] CCNE1.
TFDP2 is functionally linked, without direction, to [catalysis, inhibition, same reaction] CCND1.
TFDP2 is functionally linked, without direction, to [catalysis, inhibition] CCND2, CCND3, CDK4, CDK6, CDKN1A, CDKN1B.
TFDP2 is functionally linked, without direction, to [same complex, same reaction, shared input] CREBBP, EP300, KAT2B.
TFDP2 is functionally linked, without direction, to [same complex, shared input] RYBP, SMAD2, SMAD3, SMAD4, TFE3, TP53, YY1.
TFDP2 is functionally linked, without direction, to [same complex] KAT2A, TRRAP.
TFDP2 is functionally linked, without direction, to [same reaction] MAML1, MAML2, MAML3, NOTCH1, RBPJ, SNW1.
TFDP2 is inhibited by (-) [inhibition] CCNE2.